Organism: Homo sapiens

Regulation collected from pathway and interaction resources:
1. IKZF4 (Zinc finger protein Eos) induces transcription of [this gene product] [ExTRI, NTNU.Curated; PMID 22638570]
2. MEF2A (Myocyte-specific enhancer factor 2A) induces transcription of [this gene product] [ExTRI, NTNU.Curated; PMID 22422726]
3. MYOD1 (Myoblast determination protein 1) induces transcription of [this gene product] [ExTRI, NTNU.Curated; PMID 22638570]
4. MYRF (Myelin regulatory factor) induces transcription of [this gene product] [ExTRI, NTNU.Curated; PMID 22638570]

Intercellular roles and location: intracellular

Target: MYH7B
Identifier: A7E2Y1
Protein name: Myosin-7B